MNXR200070: prostaglandin-endoperoxide synthase

Reaction: a reduced two electron carrier (MNXM36) + (5Z,8Z,11Z,14Z,17Z)-eicosapentaenoate (MNXM727959) + 2 O2 (MNXM735438) = prostaglandin H3 (MNXM739958) + Acceptor (MNXM8975) + H2O (WATER)
Not balanced or not checked.
Compounds:
- a reduced two electron carrier (MNXM36; metacycM:Donor-H2), H4*, charge 0, SMILES [H][*]([H])([H])[H]
- (5Z,8Z,11Z,14Z,17Z)-eicosapentaenoate (MNXM727959; chebi:58562), C20H29O2, charge -1, SMILES CC/C=C\C/C=C\C/C=C\C/C=C\C/C=C\CCCC(=O)[O-]
- O2 (MNXM735438; chebi:15379), O2, charge 0, SMILES O=O
- prostaglandin H3 (MNXM739958; chebi:133134), C20H29O5, charge -1, SMILES CC/C=C\C[C@H](O)/C=C/[C@@H]1[C@@H](C/C=C\CCCC(=O)[O-])[C@@H]2C[C@H]1OO2
- Acceptor (MNXM8975; keggC:C00028)
- H2O (WATER; mnx:WATER), H2O, charge 0, SMILES [H]O[H]
EC numbers: 1.14.99.1 (prostaglandin-endoperoxide synthase)

The same reaction in each source database:
- MetaCyc RXN-23480: (5Z,8Z,11Z,14Z,17Z)-icosapentaenoate + 2 dioxygen + a reduced two electron carrier => prostaglandin H3 + H2O + an oxidized electron carrier
